Pathway: L-leucine biosynthesis
Organism: Mycobacterium avium (strain 104)

Class: Amino-acid biosynthesis

Sub-pathway: L-leucine from 3-methyl-2-oxobutanoate
Step 2 of 4: 3-isopropylmalate dehydratase large subunit, gene leuC (MAV_3838), UniProt A0QJB7, EC 4.2.1.33
  (2R,3S)-3-isopropylmalate = (2S)-2-isopropylmalate [RHEA:32287]
  Cofactors: [4Fe-4S] cluster
  Function: Catalyzes the isomerization between 2-isopropylmalate and 3-isopropylmalate, via the formation of 2-isopropylmaleate.
  Evidence for the pathway: by sequence model
Step 2 of 4: 3-isopropylmalate dehydratase small subunit, gene leuD (MAV_3837), UniProt A0QJB6, EC 4.2.1.33
  (2R,3S)-3-isopropylmalate = (2S)-2-isopropylmalate [RHEA:32287]
  Function: Catalyzes the isomerization between 2-isopropylmalate and 3-isopropylmalate, via the formation of 2-isopropylmaleate.
  Evidence for the pathway: by sequence model
Step 3 of 4: 3-isopropylmalate dehydrogenase, gene leuB (MAV_3845), UniProt A0QJC2, EC 1.1.1.85
  (2R,3S)-3-isopropylmalate + NAD(+) = 4-methyl-2-oxopentanoate + CO2 + NADH [RHEA:32271]
  Cofactors: Mg(2+), Mn(2+)
  Location: Cytoplasm
  Evidence for the pathway: by sequence model
